Curated chemical-gene interactions, Comparative Toxicogenomics Database
Organism: Rattus norvegicus

The compound results in increased phosphorylation of protein:
- H2ax, Tp53 (PMID 21864635)

Interactions in context:
- chlorite promotes the reaction [the compound results in increased phosphorylation of H2AX protein] (PMID 21864635)
- bromochloroacetic acid promotes the reaction [the compound results in increased phosphorylation of TP53 protein] (PMID 21864635)

Compound: Bromates (MeSH D001959)
